Epinastine H1-Antihistamine Action (SMP0061191, PW062142)

Organism: Homo sapiens
Category: Metabolite Pathway / Drug Action

Reactions:
1. Transport: Calcium [Endoplasmic Reticulum] => Calcium [Cytoplasm]; transporter: Inositol 1,4,5-trisphosphate receptor type 1 (ITPR1)
2. Histamine H1 receptor (Homo sapiens)_Gαq (Homo sapiens)_Guanosine diphosphate_Gβγ (Homo sapiens) (HRH1, GNAQ, GNB1, GNG2) => Histamine_Histamine H1 receptor (Homo sapiens) (HRH1) + Guanosine triphosphate_Gαq (Homo sapiens) (GNAQ) + Gβγ (GNB1, GNG2); in Cell Membrane
3. Water + phosphatidylinositol 4,5-bisphosphate => 1,2-diacyl-sn-glycerol + Inositol 1,4,5-trisphosphate; catalysed by 1-phosphatidylinositol 4,5-bisphosphate phosphodiesterase beta-1 (PLCB1); in Cell Membrane

Regulation:
[Guanosine triphosphate:Gαq] activates (+) Phospholipase C, beta 1
Histamine activates (+) [Histamine H1 receptor:Gαq:Guanosine diphosphate:Gβγ]
1,2-Diacyl-sn-glycerol activates (+) protein kinase C beta
Inositol 1,4,5-trisphosphate activates (+) Inositol 1,4,5-trisphosphate receptor type 1 (ITPR1)
protein kinase C beta activates (+) Nuclear factor NF-kappa-B p105 subunit (NFKB1)
Calcium activates (+) protein kinase C beta
Epinastine inhibits (-) [Histamine:Histamine H1 receptor]

Linked pathways:
Mast Cells Release Histamine via Histamine

Proteins:
Gβ (GNB1, P62873); Protein kinase C beta type (PRKCB, P05771); Inositol 1,4,5-trisphosphate receptor type 1 (ITPR1, Q14643); Guanine nucleotide-binding protein G(q) subunit alpha (GNAQ, P50148); 1-phosphatidylinositol 4,5-bisphosphate phosphodiesterase beta-1 (PLCB1, Q9NQ66); Gγ (GNG2, P59768); Nuclear factor NF-kappa-B p105 subunit (NFKB1, P19838); Histamine H1 receptor (HRH1, P35367)

Metabolites:
1,2-diacyl-sn-glycerol; Calcium; Epinastine; Guanosine diphosphate; Guanosine triphosphate; Histamine; Inositol 1,4,5-trisphosphate; Water; phosphatidylinositol 4,5-bisphosphate

Summary:
Epinastine is a second-generation tetracyclic H1-antihistamine. H1-antihistamines interfere with the agonist action of histamine at the H1 receptor and are administered to attenuate inflammatory process in order to treat conditions such as allergic rhinitis, allergic conjunctivitis, and urticaria. Reducing the activity of the NF-κB immune response transcription factor through the phospholipase C and the phosphatidylinositol (PIP2) signalling pathways also decreases antigen presentation and the expression of pro-inflammatory cytokines, cell adhesion molecules, and chemotactic factors. Furthermore, lowering calcium ion concentration leads to increased mast cell stability which reduces further histamine release. First-generation antihistamines readily cross the blood-brain barrier and cause sedation and other adverse central nervous system (CNS) effects (e.g. nervousness and insomnia). Second-generation antihistamines are more selective for H1-receptors of the peripheral nervous system (PNS) and do not cross the blood-brain barrier. Consequently, these newer drugs elicit fewer adverse drug reactions.

References:
PMID 22035879, PMID 7913608, PMID 2174351, PMID 11118617, PMID 10760467, PMID 9628581, PMID 27108799, PMID 3095147, PMID 16710414, PMID 10833460, PMID 17974005